p53 transcriptional gene network
Homo sapiens pathway, WikiPathways WP4963
Classified as: p53 signaling pathway

The mechanisms underlying p53 tumor-suppressor function as gleaned from mouse models of genetic disruption to p53, its regulators and its targets (Kaiser 2017).


Also drawn, without a connecting line: TP53I3; MIR34A; AURKA; CDC25C; SCO2; TSC2; CDC25A; SLC2A1; GPX1; YWHAB-208; GADD45A; MIR34C; TNFRSF10B; FUCA1; GLS2; CDK2; SFN; CCNE1; FASLG; TNFRSF10D; TIGAR; CPT1C; BTG2; ZMAT3; TP53AIP1; TNF; APAF1; ACAD11; PTEN; TRAF4; BAX; CCNG1; RPRM; PERP; ADORA2B; TP53INP1; ALDH4A1; DRAM1; PMAIP1; FAS; PIDD1; CDKN1A; SMR3B; SIVA1; BBC3; PML; SERPINE1; E2F7; SAT1; SLC7A11; LIF; NANOG; NOTCH1; MIR145; SERPINB5; DDB2; MSH2; POLH; XRCC5; ERCC5; POLK; MGMT; FANCC (LOC105376156); ADGRB1; ICAM1; CCL2; RRM2B; MLH1; XPC; CX3CL1; THBS1; DDIT4; PCNA; ISG15; NCF2

Members (97): RPTOR, MIR34A, AKT1S1, E2F7, PRKAA2, APAF1, SFN, MTOR, CDK2, FASLG, PCNA, TP53I3, AURKA, SCO2, PRKAG3, DDIT4, MLST8, TNFRSF10B, PRKAA1, PRKAG2, TNF, CDC25C, CDC25A, DEPTOR, CCNE1, PRKAG1, TSC2, MIR34C, BAX, FAS, PMAIP1, TP53AIP1, TRAF4, PERP, PIDD1, BBC3, SIVA1, TNFRSF10D, YWHAB-208, BTG2, CCNG1, CDKN1A, GADD45A, MIR34B, SMR3B, RPRM, ZMAT3, SERPINE1, PML, DDB2, ERCC5, LOC105376156, XRCC5, MGMT, MLH1, MSH2, POLH, POLK, RRM2B, XPC, SAT1, SLC7A11, GLS2, MIR200C, SERPINB5, LIF, MIR145, NANOG, NOTCH1, ACAD11, ADORA2B, ALDH4A1, CPT1C, DRAM1, FUCA1, SLC2A1, GPX1, PRKAB1, PRKAB2, PTEN, SESN1, SESN2, TIGAR, TP53INP1, ULK1, ULK2, ADGRB1, CX3CL1, ICAM1, IRF5, IRF9, ISG15, CCL2, NCF2, THBS1, ULBP1, ULBP2

Linked pathways: p53 transcriptional regulation; Apoptosis; Autophagy; Cell cycle arrest; Senescence; DNA repair; Ferroptosis; Metabolism; Stem cell function; TME; Invasion / metastasis
Diagram labels: AMPK; mTORC1
Notes on components:
- TP53INP1: mouse ortholog: Trp53inp1
References:
- Kaiser AM et al. (2018) Deconstructing networks of p53-mediated tumor suppression in vivo. Cell Death Differ. PMID 29099489
- Levine AJ (2020) p53: 800million years of evolutionand 40 years of discovery. Nat Rev Cancer. PMID 32404993
- Hernández Borrero LJ et al. (2021) Tumor suppressor p53: Biology, signaling pathways, and therapeutic targeting. Biochim Biophys Acta Rev Cancer. PMID 33932560